MNXR133878: reaction in the MetaNetX namespace

Reaction: acetate + L-cysteine = O-acetyl-L-serine + sulfanediyl group
Not balanced or not checked.
Compounds:
- acetate (MNXM26; chebi:30089), C2H3O2, charge -1, SMILES CC(=O)[O-]
- L-cysteine (MNXM738068; chebi:35235), C3H7NO2S, charge 0, SMILES [NH3+][C@@H](CS)C(=O)[O-]
- O-acetyl-L-serine (MNXM418; chebi:58340), C5H9NO4, charge 0, SMILES CC(=O)OC[C@H]([NH3+])C(=O)[O-]
- sulfanediyl group (MNXM740690; chebi:29830), S*2, charge 0, SMILES [*]S[*]
EC numbers: 2.5.1.47 (cysteine synthase); 4.2.1.22 (cystathionine beta-synthase)

The same reaction in each source database:
- SABIO-RK 9651: O-Acetyl-L-serine + Sulfide = L-Cysteine + Acetate
